The Sre1-mediated and Rim-mediated distinct responses to physiological pH
Sterol-Response Pathways Mediate Alkaline Survival in Diverse Fungi. Hannah E. Brown, et al. mBio. 2020 May-Jun;11(3):e00719-20. PMC7298709, F7

Model of the Sre1-mediated and Rim-mediated distinct responses to physiological pH. (A) The activating sensor for the sterol homeostasis pathway is unknown and could be linked to alkaline pH-induced reductions in ergosterol/membrane alterations or bioavailable iron. In response to alkaline pH, the Sre1 transcription factor is cleaved, activated, and localized to the nucleus to aid in the transcription of many genes involved in ergosterol biosynthesis and membrane homeostasis. This cleavage and activation are dependent on both the conserved transmembrane protein Scp1 and the basidiomycete-specific protease Stp1. (B) The Rim alkaline response pathway is signaled through the transmembrane pH sensor Rra1 and its interaction with the plasma membrane. At elevated pH levels, Rra1 is endocytosed, allowing it to interact with the downstream components of the pathway and propagate the signal to the endosomal membrane complex (ESCRT components, Rim23, and Rim20) and activate the Rim13 protease. This protease cleaves the Rim101 transcription factor, allowing it to translocate to the nucleus and induce the expression of genes involved in cell wall and surface remodeling.

Automatic matches of the figure's words to Homo sapiens gene names (unchecked): CXCL8, NAP1L1, NAPSA, ACOT8, NCKAP1, TRMO, AZI2, NAA25, TAB3, SYCP1, CTDSP1, SULT1A1
